Ortholog: type III secretion protein P
KEGG ortholog K04057
Symbol: yscP, sctP

Pathways:
* Bacterial secretion system (map03070)

Functional classification:
* KEGG Orthology (KO) > Brite Hierarchies > Protein families: signaling and cellular processes > Secretion system
* Secretion system > Type III secretion system > Type III secretion core apparatus

Genes in model organisms:
* Pseudomonas aeruginosa PAO1: pscP

Cross-references:
* TC: 3.A.6.1

References:
* Bergman T et al. The lcrB (yscN/U) gene cluster of Yersinia pseudotuberculosis is involved in Yop secretion and shows high homology to the spa gene clusters of Shigella flexneri and Salmonella typhimurium. J Bacteriol 176:2619-26 (1994) PMID:8169210
